efeB to ywbO operon
Bacillus subtilis 168, SubtiWiki

Genes in order:
1. efeB (BSU_38260): heme peroxidase in elemental iron uptake
2. ywbO (BSU_38250): unknown

Repressed by: fur
Sigma factor: sigA, sigM, sigW, sigX
